Equation: piperidine + (E,E)-piperoyl-CoA = piperine + CoA + H(+)
Participants:
- piperidine [piperidinium]: CHEBI:589779; formula C5H12N, charge 1; SMILES C1CC[NH2+]CC1
- (E,E)-piperoyl-CoA [(E,E)-piperonyl-CoA(4−)]: CHEBI:57325; formula C33H40N7O19P3S, charge -4; SMILES CC(C)(COP(=O)([O-])OP(=O)([O-])OC[C@H]1O[C@@H](n2cnc3c(N)ncnc32)[C@H](O)[C@@H]1OP(=O)([O-])[O-])[C@@H](O)C(=O)NCCC(=O)NCCSC(=O)/C=C/C=C/c1ccc2c(c1)OCO2
- piperine: CHEBI:28821; formula C17H19NO3, charge 0; SMILES O=C(/C=C/C=C/c1ccc2c(c1)OCO2)N1CCCCC1
- CoA [coenzyme A(4−)]: CHEBI:57287; formula C21H32N7O16P3S, charge -4; SMILES CC(C)(COP(=O)([O-])OP(=O)([O-])OC[C@H]1O[C@@H](n2cnc3c(N)ncnc32)[C@H](O)[C@@H]1OP(=O)([O-])[O-])[C@@H](O)C(=O)NCCC(=O)NCCS
- H(+) [hydron]: CHEBI:15378; formula H, charge 1; SMILES [H+]
Reaction SMILES (left to right): C1CC[NH2+]CC1.CC(C)(COP(=O)([O-])OP(=O)([O-])OC[C@H]1O[C@@H](N2C=NC3=C2N=CN=C3N)[C@H](O)[C@@H]1OP(=O)([O-])[O-])[C@@H](O)C(=O)NCCC(=O)NCCSC(=O)/C=C/C=C/C1=C/C=C2/OCO\C2=C/1>>O=C(/C=C/C=C/C1=CC2=C(C=C1)OCO2)N1CCCCC1.CC(C)(COP(=O)([O-])OP(=O)([O-])OC[C@H]1O[C@@H](N2C=NC3=C2N=CN=C3N)[C@H](O)[C@@H]1OP(=O)([O-])[O-])[C@@H](O)C(=O)NCCC(=O)NCCS.[H+]
Status: approved, chemically balanced.

Enzymes curated in Swiss-Prot (2 proteins, 1 organisms):
- Piper nigrum (Black pepper): PS (P0DO56; physiological direction left-to-right; experimental; PMID:33833371); PAS (P0DO57; physiological direction left-to-right; experimental; PMID:33833371)

Literature: PMID:33833371

Enzyme classification: EC 2.3.1.145, piperidine N-piperoyltransferase
Gene Ontology function: GO:0050199 piperidine N-piperoyltransferase activity
Cross-references: MetaCyc PIPERIDINE-N-PIPEROYLTRANSFERASE-RXN; KEGG R03994
Comment: Published in: Geisler, J.G. and Gross, G.G. The biosynthesis of piperine in Piper nigrum. Phytochemistry 29 (1990) 489–492.
Rhea entry RHEA:14561.
